Pathway figure: Neuronal transporter and astrocytic ATP exocytosis underlie activity-dependent adenosine release in the hippocampus
Paper: Neuronal transporter and astrocytic ATP exocytosis underlie activity-dependent adenosine release in the hippocampus. Mark J Wall, et al. J Physiol. 2013 Aug 15;591(Pt 16):3853-3871. PMC3764633, F10
Candidate Homo sapiens genes, from OCR of the figure and alias matching: MFAP1, ADK, ADO

Caption: Glutamate release from the Schaffer collaterals releases glutamate, which can activate NMDA and AMPA receptors on the postsynaptic spine (1) of a pyramidal neuron and also NMDA and AMPA receptors on nearby astrocytic processes (4). By some means, yet to be elucidated, this activation of glutamate receptors increases the metabolic load on the neuron and leads to an increase in intracellular adenosine (2), which is then rapidly transported out of the cell by the ENTs (3). In parallel with this, the activation of glutamate receptors on the astrocyte (4) leads to an increase in intracellular Ca2+ and increased exocytosis of ATP-containing vesicles (5). Once in the extracellular space, ATP is broken down to adenosine (6). Extracellular adenosine can be taken up into astrocytes via ENTs (7) as the astrocytes maintain very low intracellular adenosine levels as a consequence of the activity of adenosine kinase (ADK), which converts adenosine to AMP (8). The two parallel pathways have differing kinetics: the neuronal pathway of direct release (1–3) has rapid kinetics, while those of the indirect astrocytic pathway (4–6) are slower.
